yeast-GEM: Beta-alanine metabolism
Organism: Saccharomyces cerevisiae S288C
4 reactions and 2 genes.

1. aldehyde dehydrogenase (3-aminopropanal, NAD), EC 1.2.1.3
   3-aminopropanal + H2O + NAD → beta-alanine + 2 H+ + NADH  (cytoplasm)
   Genes: ALD2 [YMR170C] or ALD3 [YMR169C]
   Evidence: PMID 12586697

2. beta-alanine:2-oxoglutarate aminotransferase, EC 2.6.1.19, 2.6.1.55
   2-oxoglutarate + beta-alanine ⇌ L-glutamate + 3-oxopropanoate  (cytoplasm)
   Note: metabolites observed in metabolomics data (PR #156)

3. 3-Oxopropanoate:NAD+ oxidoreductase (decarboxylating, CoA-acetylating), EC 1.2.1.-, 1.2.1.18, 1.2.1.27
   coenzyme A + NAD + 3-oxopropanoate → acetyl-CoA + carbon dioxide + NADH  (cytoplasm)
   Note: metabolites observed in metabolomics data (PR #156)

4. 3-Oxopropanoate:NADP+ oxidoreductase (decarboxylating, CoA-acetylating), EC 1.2.1.-, 1.2.1.18
   coenzyme A + NADP(+) + 3-oxopropanoate → acetyl-CoA + carbon dioxide + NADPH  (cytoplasm)
   Note: metabolites observed in metabolomics data (PR #156)